bacteriochlorophyllide d C-8(2)-methyltransferase
Rhea reaction RHEA:49176

Enzyme classification: EC 2.1.1.332, bacteriochlorophyllide d C-8(2)-methyltransferase
Equation: 12-ethyl-8-propyl-3-vinylbacteriochlorophyllide d + S-adenosyl-L-methionine = 12-ethyl-8-isobutyl-3-vinylbacteriochlorophyllide d + S-adenosyl-L-homocysteine + H(+)
Left side:
- 12-ethyl-8-propyl-3-vinylbacteriochlorophyllide d [12-ethyl-8-propyl-3-vinylbacteriochlorophyllide d(1−)]: CHEBI:90966; formula C35H35MgN4O3, charge -1; SMILES C=Cc1c(C)c2n3c1=CC1=[N+]4C(=Cc5c(CC)c6c7n5[Mg-2]34[N+]3=C(C=2)[C@@H](C)[C@H](CCC(=O)[O-])C3=C7CC6=O)C(CCC)=C1C
- S-adenosyl-L-methionine [S-adenosyl-L-methionine zwitterion]: CHEBI:59789; formula C15H23N6O5S, charge 1; SMILES C[S+](CC[C@H]([NH3+])C(=O)[O-])C[C@H]1O[C@@H](n2cnc3c(N)ncnc32)[C@H](O)[C@@H]1O
Right side:
- 12-ethyl-8-isobutyl-3-vinylbacteriochlorophyllide d [12-ethyl-8-isobutyl-3-vinylbacteriochlorophyllide d(1−)]: CHEBI:90967; formula C36H37MgN4O3, charge -1; SMILES C=Cc1c(C)c2n3c1=CC1=[N+]4C(=Cc5c(CC)c6c7n5[Mg-2]34[N+]3=C(C=2)[C@@H](C)[C@H](CCC(=O)[O-])C3=C7CC6=O)C(CC(C)C)=C1C
- S-adenosyl-L-homocysteine [S-adenosyl-L-homocysteine zwitterion]: CHEBI:57856; formula C14H20N6O5S, charge 0; SMILES Nc1ncnc2c1ncn2[C@@H]1O[C@H](CSCC[C@H]([NH3+])C(=O)[O-])[C@@H](O)[C@H]1O
- H(+) [hydron]: CHEBI:15378; formula H, charge 1; SMILES [H+]
Reaction SMILES (left to right): C=CC1=C(C)/C2=C/C3=[N+]4C(=C5CC(=O)C6=C5N5C(=C\6CC)/C=C6/C(CCC)=C(C)C7=[N+]6[Mg-2]54N2/C1=C\7)[C@@H](CCC(=O)[O-])[C@@H]3C.C[S+](CC[C@H]([NH3+])C(=O)[O-])C[C@H]1O[C@@H](N2C=NC3=C2N=CN=C3N)[C@H](O)[C@@H]1O>>C=CC1=C(C)/C2=C/C3=[N+]4C(=C5CC(=O)C6=C5N5C(=C\6CC)/C=C6/C(CC(C)C)=C(C)C7=[N+]6[Mg-2]54N2/C1=C\7)[C@@H](CCC(=O)[O-])[C@@H]3C.NC1=NC=NC2=C1N=CN2[C@@H]1O[C@H](CSCC[C@H]([NH3+])C(=O)[O-])[C@@H](O)[C@H]1O.[H+]
Status: approved, chemically balanced.
Cross-references: MetaCyc RXN-17432; KEGG R11509

Enzymes curated in Swiss-Prot (1 proteins, 1 organisms):
- Chlorobaculum tepidum (strain ATCC 49652 / DSM 12025 / NBRC 103806 / TLS) (Chlorobium tepidum): bchQ, Bacteriochlorophyllide d C-8(2)-methyltransferase (Q8KBK9; experimental; PMID:17586634)

Literature: PMID:17586634
